MNXR130518: gentamicin 3-N-acetyltransferase

Reaction: acetyl-CoA + Netilmicin = N3'-Acetylethylsisomicin + CoA
Not balanced or not checked.
Compounds:
- acetyl-CoA (MNXM1104266; chebi:57288), C23H34N7O17P3S, charge -4, SMILES CC(=O)SCCNC(=O)CCNC(=O)[C@H](O)C(C)(C)COP(=O)([O-])OP(=O)([O-])OC[C@H]1O[C@@H](N2C=NC3=C2N=CN=C3N)[C@H](O)[C@@H]1OP(=O)([O-])[O-]
- Netilmicin (MNXM168539; keggC:C07657), C21H41N5O7, charge 0, SMILES CCN[C@@H]1C[C@H](N)[C@@H](O[C@H]2OC(CN)=CC[C@H]2N)[C@H](O)[C@H]1O[C@H]1OC[C@](C)(O)[C@H](NC)[C@H]1O
- N3'-Acetylethylsisomicin (MNXM168620; sabiorkM:26585)
- CoA (MNXM727276; chebi:57287), C21H32N7O16P3S, charge -4, SMILES CC(C)(COP(=O)([O-])OP(=O)([O-])OC[C@H]1O[C@@H](N2C=NC3=C2N=CN=C3N)[C@H](O)[C@@H]1OP(=O)([O-])[O-])[C@@H](O)C(=O)NCCC(=O)NCCS
EC numbers: 2.3.1.60 (gentamicin 3-N-acetyltransferase)

The same reaction in each source database:
- SABIO-RK 11462: Acetyl-CoA + N-Ethylsisomicin = Coenzyme A + N3'-Acetylethylsisomicin
